Tetracenomycin B2 (cpd09131) in ModelSEED biochemistry

formula C22H16O8, charge 0, mass 408.0; SMILES COC(=O)c1c(O)cc2cc3c(c(O)c2c1C)C(=O)c1c(O)cc(OC)cc1C3=O; InChIKey IPQJRJBZGLDTMW-UHFFFAOYSA-N

Synonyms: 8-Demethyltetracenomycin A2; 8-demethyltetracenomycin A2; Tcm B2

KEGG C12378; MetaCyc CPD-16643

Formed in:
- Tetracenomycin B3 <=> Tetracenomycin B2 (rxn04545)
- S-Adenosyl-L-methionine + Tetracenomycin B3 <=> S-Adenosyl-homocysteine + Tetracenomycin B2 (rxn48360)
Consumed in:
- 2 NADPH + 2 O2 + 2 H+ + Tetracenomycin B2 => H2O + 2 NADP + 8-Demethyltetracenomycin C (rxn42166, EC 1.14.13.200)